Piclamilast (USAN/INN)
KEGG drug D05474

## Properties
- Formula: C18H18Cl2N2O3
- Exact mass: 380.0694
- Mol weight: 381.25

## Efficacy
- Antiasthmatic, Phosphodiesterase IV inhibitor

## Targets
- PDE4

## Pathways of the targets
- cAMP signaling pathway (hsa04024)

## Classification
- Target-based classification of drugs > Enzymes > Hydrolases (EC3) > Phosphodiesterases > PDE4

## Cross-references
- CAS: 144035-83-6
- PubChem: 47207143
- ChEBI: 47619
- PDB-CCD: PIL[PDBj]
- LigandBox: D05474
- NIKKAJI: J623.884J
